Subunit: RBX1 (part 2 of 2)
Organism: Homo sapiens

Complexes listed under this subunit:
- HH-Ncore: SAP18, MTSS1, SPOP, GRK6, ARRB1, GPC3, GAS1, RBX1, LRP2, CUL1, CUL3, DYRK1A, CDO1, HHAT, EXTL1, HHIP, BOC, STK36, RAB23, BTRC [Compleat]
- CRL3 E3 ubiquitin ligase complex, KLHL16 variant : RBX1 x2, CUL3 x2, GAN x2 [ComplexPortal; PMID 35580799, 29249570, 24959344, 14755292, 29481904]
- SCF E3 ubiquitin ligase complex, TSPAN17 variant: RBX1, SKP1, CUL1, TSPAN17 [ComplexPortal; PMID 14755292, 35301243, 15520277, 34445249; PDB:1LDJ]
- CRL3 E3 ubiquitin ligase complex, KLHL8 variant : RBX1 x2, CUL3 x2, KLHL8 x2 [ComplexPortal; PMID 35580799, 19158078, 29249570, 24959344, 14755292]
- CRL3 E3 ubiquitin ligase complex, KLHL6 variant : RBX1 x2, CUL3 x2, KLHL6 x2 [ComplexPortal; PMID 35580799, 29249570, 16166635, 24959344, 14755292]
- CRL3 E3 ubiquitin ligase complex, KLHL2 variant : KLHL2 x2, RBX1 x2, CUL3 x2 [ComplexPortal; PMID 26607111, 35580799, 29249570, 24959344, 14755292]
- KLHDC3-Elongin C-Elongin B E3 ubiquitin ligase complex: RBX1, CUL2, ELOC, ELOB, KLHDC3 [ComplexPortal; PMID 14755292, 27222660, 34743205, 22649776]
- CRL3 E3 ubiquitin ligase complex, KLHL9 variant : RBX1 x2, CUL3 x2, KLHL9 x2 [ComplexPortal; PMID 35580799, 29249570, 17543862, 24959344, 14755292]
- CRL3 E3 ubiquitin ligase complex, KLHL18 variant : KLHL18 x2, RBX1 x2, CUL3 x2 [ComplexPortal; PMID 35580799, 29249570, 24959344, 14755292, 33681987]
- CRL3 E3 ubiquitin ligase complex, KLHL15 variant : RBX1 x2, CUL3 x2, KLHL15 x2 [ComplexPortal; PMID 35580799, 33199366, 29249570, 24959344, 14755292]
- CRL3 E3 ubiquitin ligase complex, KLHL12 variant : RBX1 x2, CUL3 x2, KLHL12 x2 [ComplexPortal; PMID 35580799, 29249570, 24959344, 36652337, 14755292]
- CRL3 E3 ubiquitin ligase complex, KLHL38 variant : RBX1 x2, CUL3 x2, KLHL38 x2 [ComplexPortal; PMID 35580799, 29249570, 24959344, 14755292, 33977871]
- CRL3 E3 ubiquitin ligase complex, KLHL13 variant : RBX1 x2, CUL3 x2, KLHL13 x2 [ComplexPortal; PMID 35580799, 29249570, 17543862, 24959344, 14755292]
- CRL3 E3 ubiquitin ligase complex, KLHL23 variant : RBX1 x2, CUL3 x2, KLHL23 x2 [ComplexPortal; PMID 35580799, 29249570, 24959344, 14755292, 34169920]
- CRL3 E3 ubiquitin ligase complex, KLHL40 variant : RBX1 x2, CUL3 x2, KLHL40 x2 [ComplexPortal; PMID 37432316, 29249570, 25940086, 24959344, 14755292]
- CRL3 E3 ubiquitin ligase complex, KLHL42 variant : RBX1 x2, CUL3 x2, KLHL42 x2 [ComplexPortal; PMID 32071084, 29249570, 25940086, 24959344, 14755292]
- CRL3 E3 ubiquitin ligase complex, KLHL41 variant : KLHL41 x2, RBX1 x2, CUL3 x2 [ComplexPortal; PMID 30986853, 29249570, 25940086, 24959344, 14755292]
- CRL3 E3 ubiquitin ligase complex, KLHL31 variant : RBX1 x2, CUL3 x2, KLHL31 x2 [ComplexPortal; PMID 35580799, 28872460, 29249570, 24959344, 14755292]
- CRL3 E3 ubiquitin ligase complex, KLHL25 variant : RBX1 x2, CUL3 x2, KLHL25 x2 [ComplexPortal; PMID 35580799, 29249570, 24959344, 14755292, 34491895]
- CRL3 E3 ubiquitin ligase complex, KLHL17 variant : RBX1 x2, CUL3 x2, KLHL17 x2 [ComplexPortal; PMID 35580799, 29249570, 17062563, 24959344, 14755292]
- Ubiquitin E3 ligase (CSN1, CSN8, HRT1, SKP1, SKP2, CUL1, CUL2, CUL3): RBX1, SKP1, GPS1, SKP2, CUL1, CUL2, CUL3, COPS8 [CORUM, Compleat; PMID 11337588]
- CRL4-DDB2 E3 ubiquitin ligase complex, CUL4A variant : RBX1, CUL4A, DDB1, DDB2 [ComplexPortal, KEGG-MEDICUS, SPIKE; PMID 14755292, 22118460; PDB:4a0k]
- CRL4-DCAF9 E3 ubiquitin ligase complex, CUL4A variant : RBX1, CUL4A, DDB1, WDTC1 [ComplexPortal; PMID 27113764, 14755292, 19966799, 16949367; PDB:3I7N]
- SCF E3 ubiquitin ligase complex, FBXO8 variant: RBX1, SKP1, CUL1, FBXO8 [ComplexPortal; PMID 18094045, 14755292, 31024008, 15520277, 34445249; PDB:1LDJ]
- SCF E3 ubiquitin ligase complex, FBXO9 variant: RBX1, SKP1, CUL1, FBXO9 [ComplexPortal; PMID 14755292, 35025031, 23263282, 15520277, 34445249; PDB:1LDJ]
- SCF E3 ubiquitin ligase complex, KDM2B variant: RBX1, SKP1, CUL1, KDM2B [ComplexPortal; PMID 33692209, 11961546, 33234069, 14755292, 15520277; PDB:1LDJ]
- SCF E3 ubiquitin ligase complex, FBXW4 variant: FBXW4, RBX1, SKP1, CUL1 [ComplexPortal; PMID 10471509, 14755292, 35414786, 15520277, 34445249; PDB:1LDJ]
- ZER1-Elongin C-Elongin B E3 ubiquitin ligase complex: RBX1, CUL2, ELOC, ELOB, ZER1 [ComplexPortal; PMID 27222660, 22649776, 31273098, 34214466, 14755292]
- LRR1-Elongin C-Elongin B E3 ubiquitin ligase complex: RBX1, CUL2, ELOC, ELOB, LRR1 [ComplexPortal; PMID 15601820, 27222660, 34700328, 22649776, 14755292]
- SCF E3 ubiquitin ligase complex, FBXO10 variant: RBX1, SKP1, CUL1, FBXO10 [ComplexPortal; PMID 14755292, 28515150, 34244497, 15520277, 34445249; PDB:1LDJ]
- SCF E3 ubiquitin ligase complex, FBXL19 variant: RBX1, SKP1, CUL1, FBXL19 [ComplexPortal; PMID 11961546, 33234069, 14755292, 15520277, 34445249; PDB:1LDJ]
- SCF E3 ubiquitin ligase complex, FBXL20 variant: RBX1, SKP1, CUL1, FBXL20 [ComplexPortal; PMID 11961546, 33234069, 14755292, 34731788, 15520277; PDB:1LDJ]
- SCF E3 ubiquitin ligase complex, FBXO40 variant: RBX1, SKP1, CUL1, FBXO40 [ComplexPortal; PMID 32101031, 35886949, 14755292, 15520277, 34445249; PDB:1LDJ]
- SCF E3 ubiquitin ligase complex, FBXO28 variant: RBX1, SKP1, CUL1, FBXO28 [ComplexPortal; PMID 36115843, 14755292, 23776131, 15520277, 34445249; PDB:1LDJ]
- SCF E3 ubiquitin ligase complex, FBXO24 variant: FBXO24, RBX1, SKP1, CUL1 [ComplexPortal; PMID 34445249, 14755292, 25582197, 15520277, 32828318; PDB:1LDJ]
- Ubiquitin E3 ligase (CUL3, KEAP1, RBX1): RBX1 x2, CUL3 x2, KEAP1 x2 [CORUM, ComplexPortal; PMID 35580799, 15983046, 29249570, 24959344, 14755292, 15601839]
- Ubiquitin E3 ligase (CUL3, KLHL7, RBX1): RBX1 x2, CUL3 x2, KLHL7 x2 [CORUM, ComplexPortal; PMID 35580799, 21828050, 29249570, 24959344, 14755292, 37378318]
- FEB1C-Elongin C-Elongin B E3 ubiquitin ligase complex: RBX1, CUL2, ELOC, ELOB, FEM1C [ComplexPortal; PMID 27222660, 22649776, 14755292, 29779948, 33398170]
- PRAME-Elongin C-Elongin B E3 ubiquitin ligase complex: RBX1, PRAME, CUL2, ELOC, ELOB [ComplexPortal; PMID 27222660, 21822215, 22649776, 23460923, 14755292]
- Ubiquitin E3 ligase (BTRC, CUL1, RBX1, SKP1): RBX1, SKP1, CUL1, BTRC [CORUM, ComplexPortal; PMID 10097128, 14755292, 15070733, 15520277, 34445249; PDB:1LDJ]
- Cul3-RING ubiquitin ligase complex: RBX1, CUL3, TNFAIP1, KLHL22, KCTD13, KCTD10, KLHL9, KLHL13, KLHL21, KLHL20 [Compleat; PMID 19782033, 19995937, 17543862]
- Ubiquitin E3 ligase (CUL3, KLHL20, RBX1): RBX1 x2, CUL3 x2, KLHL20 x2 [CORUM, ComplexPortal; PMID 35580799, 29249570, 24959344, 37011832, 14755292, 20389280]
- Ubiquitin E3 ligase (CUL3, KLHL24, RBX1): RBX1 x2, CUL3 x2, KLHL24 x2 [CORUM, ComplexPortal; PMID 35580799, 35066002, 27798626, 29249570, 24959344, 14755292]
- SCF E3 ubiquitin ligase complex, FBXO3 variant: RBX1, SKP1, CUL1, FBXO3 [ComplexPortal, PDB; PMID 14755292, 35127719, 15520277, 34445249; PDB:9kbd, PDB:1LDJ]
- CRL3 E3 ubiquitin ligase complex, KLHL5 variant : RBX1 x2, CUL3 x2, KLHL5 x2 [ComplexPortal; PMID 35580799, 29249570, 24959344, 34838542, 14755292, 31652307]
- CRL3 E3 ubiquitin ligase complex, KLHL3 variant : RBX1 x2, CUL3 x2, KLHL3 x2 [ComplexPortal; PMID 26607111, 35580799, 37285722, 29249570, 24959344, 14755292]
- Ubiquitin E3 ligase (CUL1, FBXO6, RBX1, SKP1): RBX1, SKP1, CUL1, FBXO6 [CORUM, ComplexPortal; PMID 27855403, 14755292, 18203720, 15520277, 34445249; PDB:1LDJ]
- CRL4-DCAF1 E3 ubiquitin ligase complex, CUL4A variant : RBX1 x4, CUL4A x4, DDB1 x4, DCAF1 x4 [ComplexPortal, PDB; PMID 34595758, 14755292; PDB:7OKQ, PDB:7okq]
- CRL3 E3 ubiquitin ligase complex, KLHL21 variant : RBX1 x2, CUL3 x2, KLHL21 x2 [ComplexPortal; PMID 35580799, 27641145, 29249570, 24959344, 14755292, 19995937]
- CRL4-DCAF15 E3 ubiquitin ligase complex, CUL4B variant : RBX1, CUL4B, DDB1, DCAF15, DDA1 [ComplexPortal; PMID 14755292, 30564455, 31693891, 31693911; PDB:6DSZ]
- KLHDC10-Elongin C-Elongin B E3 ubiquitin ligase complex: RBX1, CUL2, ELOC, ELOB, KLHDC10 [ComplexPortal; PMID 32627813, 33909987, 22649776, 14755292, 29779948]
- Ubiquitin E3 ligase (CUL1, FBXO17, RBX1, SKP1): RBX1, SKP1, CUL1, FBXO17 [CORUM, ComplexPortal; PMID 31646557, 14755292, 18203720, 15520277, 34445249; PDB:1LDJ]
- Ubiquitin E3 ligase (CUL1, FBXO27, RBX1, SKP1): RBX1, SKP1, CUL1, FBXO27 [CORUM, ComplexPortal; PMID 31432621, 14755292, 18203720, 15520277, 34445249; PDB:1LDJ]
- Ubiquitin E3 ligase (CUL1, FBXO44, RBX1, SKP1): RBX1, SKP1, CUL1, FBXO44 [CORUM, ComplexPortal; PMID 33008920, 14755292, 18203720, 15520277, 34445249; PDB:1LDJ]
- SCF E3 ubiquitin ligase complex, FBXO4 variant: RBX1, SKP1, CUL1, FBXO4 x2 [ComplexPortal, PDB; PMID 15520277, 14755292, 33784509, 34445249; PDB:9jkb, PDB:1LDJ]
- CRL4-DCAF8 E3 ubiquitin ligase complex, CUL4B variant : RBX1, CUL4B, DDB1, DCAF8 [ComplexPortal; PMID 34429321, 33288900, 14755292, 19966799, 16949367; PDB:3I8E]
- CRL4-DCAF8 E3 ubiquitin ligase complex, CUL4A variant : RBX1, CUL4A, DDB1, DCAF8 [ComplexPortal; PMID 34429321, 33288900, 14755292, 19966799, 16949367; PDB:3I8E]
- SCF E3 ubiquitin ligase complex, FBXL4 variant: RBX1, SKP1, CUL1, FBXL4 [ComplexPortal; PMID 11961546, 15520277, 36896912, 14755292, 33234069, 34445249; PDB:1LDJ]
- SCF E3 ubiquitin ligase complex, FBXW5 variant: RBX1, SKP1, CUL1, FBXW5 [ComplexPortal; PMID 14755292, 35414786, 21725316, 15520277, 34368969, 34445249; PDB:1LDJ]
- SCF E3 ubiquitin ligase complex, FBXL6 variant: RBX1, SKP1, CUL1, FBXL6 [ComplexPortal; PMID 11961546, 33234069, 32576198, 14755292, 15520277, 34445249; PDB:1LDJ]
- SCF E3 ubiquitin ligase complex, FBXL2 variant: RBX1, SKP1, CUL1, FBXL2 [ComplexPortal; PMID 11961546, 33234069, 14755292, 23542741, 15520277, 34445249; PDB:1LDJ]
- SCF E3 ubiquitin ligase complex, FBXL8 variant: RBX1, SKP1, CUL1, FBXL8 [ComplexPortal; PMID 11961546, 33234069, 35438057, 14755292, 15520277, 34445249; PDB:1LDJ]
- SCF E3 ubiquitin ligase complex, FBXL5 variant: RBX1, SKP1, CUL1, FBXL5 [ComplexPortal; PMID 11961546, 33234069, 34445249, 14755292, 15520277, 19762597; PDB:1LDJ]
- SCF E3 ubiquitin ligase complex, FBXL3 variant: RBX1, SKP1, CUL1, FBXL3 [ComplexPortal; PMID 11961546, 33234069, 17463251, 14755292, 15520277, 34445249; PDB:1LDJ]
- SCF E3 ubiquitin ligase complex, KDM2A variant: RBX1, SKP1, CUL1, KDM2A [ComplexPortal; PMID 33692209, 11961546, 33234069, 10945468, 14755292, 15520277; PDB:1LDJ]
- CDC45, WDHD1 x3, MCM3, MCM4, MCM5, MCM7, MCM2, POLE2, RBX1, POLE, CUL2, MCM6, GINS1, ELOC, ELOB, LRR1, GINS4, GINS3, TIPIN, CLSPN, TIMELESS, GINS2 [PDB; PDB:7plo]
- p27-cyclinE-Cdk2 - Ubiquitin E3 ligase (SKP1A, SKP2, CUL1, CKS1B, RBX1) complex: CCNE1, CDK2, CDKN1B, CKS1B, RBX1, SKP1, SKP2, CUL1 [CORUM, Compleat; PMID 17409098]
- SCF E3 ubiquitin ligase complex, FBXL18 variant: RBX1, SKP1, CUL1, FBXL18 [ComplexPortal; PMID 11961546, 33234069, 25654763, 14755292, 15520277, 34445249; PDB:1LDJ]
- SCF E3 ubiquitin ligase complex, FBXL15 variant: RBX1, SKP1, CUL1, FBXL15 [ComplexPortal; PMID 11961546, 33234069, 21572392, 14755292, 15520277, 34445249; PDB:1LDJ]
- SCF E3 ubiquitin ligase complex, FBXL14 variant: RBX1, SKP1, CUL1, FBXL14 [ComplexPortal; PMID 11961546, 33234069, 36372232, 14755292, 15520277, 34445249; PDB:1LDJ]
- SCF E3 ubiquitin ligase complex, FBXL16 variant: RBX1, SKP1, CUL1, FBXL16 [ComplexPortal; PMID 11961546, 33234069, 34818544, 14755292, 15520277, 34445249; PDB:1LDJ]
- SCF E3 ubiquitin ligase complex, FBXL17 variant: RBX1, SKP1, CUL1, FBXL17 [ComplexPortal; PMID 11961546, 33234069, 30190310, 14755292, 15520277, 34445249; PDB:1LDJ]
- SCF E3 ubiquitin ligase complex, FBXL13 variant: RBX1, SKP1, CUL1, FBXL13 [ComplexPortal; PMID 11961546, 35438057, 14755292, 15520277, 29348145, 34445249; PDB:1LDJ]
- SCF E3 ubiquitin ligase complex, FBXL22 variant: RBX1, SKP1, CUL1, FBXL22 [ComplexPortal; PMID 11961546, 33234069, 14755292, 22972877, 15520277, 34445249; PDB:1LDJ]
- SCF E3 ubiquitin ligase complex, FBXL21 variant: RBX1, SKP1, CUL1, FBXL21P [ComplexPortal; PMID 11961546, 15520277, 14755292, 23452855, 33234069, 34445249; PDB:1LDJ]
- Neddylin ligase (FBXO11, SKP1, CUL1, RBX1): RBX1, SKP1, CUL1, FBXO11 [CORUM, Compleat, ComplexPortal; PMID 17098746, 14755292, 23478441, 15520277, 34445249; PDB:1LDJ]
- ZYG11B-Elongin C-Elongin B E3 ubiquitin ligase complex: RBX1, CUL2, ELOC, ELOB, ZYG11B [ComplexPortal; PMID 27222660, 32627813, 22649776, 31273098, 34214466, 14755292]
- KLHDC2-Elongin C-Elongin B E3 ubiquitin ligase complex: RBX1, CUL2, ELOC, ELOB, KLHDC2 [ComplexPortal; PMID 27222660, 32627813, 22649776, 14755292, 29779948; PDB:8SH2]
- Ubiquitin E3 ligase (FBXO18, SKP1A, CUL1, RBX1): RBX1, SKP1, CUL1, FBH1 [CORUM, Compleat, ComplexPortal; PMID 15118074, 14755292, 11956208, 15520277, 34445249; PDB:1LDJ]
- CRL3 E3 ubiquitin ligase complex, KLHL11 variant : RBX1 x2, CUL3 x2, KLHL11 x2 [ComplexPortal; PMID 35580799, 29249570, 24959344, 14755292, 23349464; PDB:4ap2, PDB:4APF]
- Ubiquitin E3 ligase (Fbxo2, Skp1a, Cul1, Rbx1): RBX1, SKP1, CUL1, FBXO2 [Compleat, ComplexPortal; PMID 12140560, 34515398, 14755292, 35525855, 15520277, 34445249; PDB:1LDJ]
- CRL4-DCAF12 E3 ubiquitin ligase complex, CUL4B variant : RBX1, CUL4B, DDB1, DCAF12 [ComplexPortal; PMID 32627813, 33869224, 31267705, 14755292, 34065512, 16949367; PDB:3I7P]
- SCF E3 ubiquitin ligase complex, FBXW8-CUL7 variant: RBX1, SKP1, CUL1, CUL7, FBXW8 [ComplexPortal; PMID 34478796, 35982156, 14755292, 15520277, 34445249; PDB:1LDJ, PDB:7z8b]
- CRL4-DCAF12 E3 ubiquitin ligase complex, CUL4A variant : RBX1, CUL4A, DDB1, DCAF12 [ComplexPortal; PMID 32627813, 33869224, 31267705, 14755292, 34065512, 16949367; PDB:3I7P]
- SCF E3 ubiquitin ligase complex, FBXL12 variant: RBX1, SKP1, CUL1, FBXL12 [ComplexPortal; PMID 11961546, 33234069, 34445249, 23707388, 14755292, 15520277, 27215384; PDB:1LDJ]
- POLR2D, POLR2C, POLR2E, POLR2A, POLR2B, POLR2I, POLR2H, POLR2J, POLR2K, POLR2F, POLR2G, POLR2L, RBX1, ERCC6, ERCC8, CUL4A, DDB1, UVSSA, POLR2M, POLR2J2, POLR2J3 [KEGG-MEDICUS]
- POLR2D, ERCC6, POLR2C, POLR2E, POLR2A, POLR2B, POLR2I, POLR2H, POLR2J, POLR2K, POLR2F, POLR2G, POLR2L, RBX1, ERCC8, CUL4A, DDB1, UVSSA, POLR2M, POLR2J2, POLR2J3 [KEGG-MEDICUS]
- POLR2D, POLR2M, ERCC6, POLR2C, POLR2E, POLR2A, POLR2B, POLR2I, POLR2H, POLR2J, POLR2K, POLR2F, POLR2G, POLR2L, RBX1, ERCC8, CUL4A, DDB1, UVSSA, POLR2J2, POLR2J3 [KEGG-MEDICUS]
- POLR2D, POLR2M, POLR2C, POLR2E, POLR2A, POLR2B, POLR2I, POLR2H, POLR2J, POLR2K, POLR2F, POLR2G, POLR2L, RBX1, ERCC6, ERCC8, CUL4A, DDB1, UVSSA, POLR2J2, POLR2J3 [KEGG-MEDICUS]
- Ubiquitin E3 ligase (FBXW11, SKP1A, CUL1, RBX1): RBX1, SKP1, CUL1, FBXW11 [CORUM, Compleat, ComplexPortal; PMID 20498703, 35273593, 10097128, 14755292, 10230406, 15520277; PDB:1LDJ]
- SCF E3 ubiquitin ligase complex, FBXL7 variant: RBX1, SKP1, CUL1, FBXL7 [ComplexPortal; PMID 35906197, 11961546, 33234069, 25654763, 35438057, 14755292, 15520277, 34445249; PDB:1LDJ]
- Ubiquitin E3 ligase (Fbxo32, Skp1a, Cul1, Rbx1): RBX1, SKP1, CUL1, FBXO32 [Compleat, ComplexPortal; PMID 25944903, 18354498, 11717410, 15531760, 14755292, 34178666, 15520277, 34445249; PDB:1LDJ]
- CRL3 E3 ubiquitin ligase complex, KLHL22 variant : RBX1 x2, CUL3 x2, KLHL22 x2 [ComplexPortal, PDB; PMID 35580799, 29769719, 29249570, 24959344, 14755292, 36394357, 37788672; PDB:8khp, PDB:8k9i]
- APPBP2-Elongin C-Elongin B E3 ubiquitin ligase complex: RBX1 x2, CUL2 x4, ELOC x4, ELOB x4, APPBP2 x4 [ComplexPortal, PDB; PMID 27222660, 32627813, 35978186, 22649776, 14755292; PDB:8jas, PDB:8jaq]
- Ubiquitin E3 ligase (FBXO31, SKP1A, CUL1, RBX1): RBX1, SKP1, CUL1, FBXO31 [CORUM, Compleat, ComplexPortal, SPIKE; PMID 36269678, 34445249, 16357137, 14755292, 35940557, 15520277, 26124108; PDB:1LDJ]
- CRL3 E3 ubiquitin ligase complex, KBTBD2 variant: RBX1 x2, CUL3 x2, KBTBD2 x2 [ComplexPortal, PDB; PMID 37628845, 14755292; PDB:8h34, PDB:8gq6, PDB:8H34, PDB:8GQ6, PDB:8H35, PDB:8H33, PDB:8h33, PDB:8h3r]
- FEB1B-Elongin C-Elongin B E3 ubiquitin ligase complex: RBX1, CUL2 x2, ELOC x2, ELOB x2, FEM1B x2 [ComplexPortal, PDB; PMID 15601820, 32627813, 33398168, 14755292, 29779948; PDB:9j77, PDB:8je1, PDB:8ij1, PDB:9j78]
- Ubiquitin E3 ligase (FBXW7, CUL1, SKP1A, RBX1): RBX1 x2, SKP1 x2, CUL1 x2, FBXW7 x2 [CORUM, Compleat, ComplexPortal, SPIKE; PMID 17298674, 11585921, 24298052, 11565034, 36395886, 38008853, 14755292, 15520277, 34445249; PDB:1LDJ, PDB:2OVP]
- VCB-Cul2: VHL, RBX1, CUL2, ELOC, ELOB [CORUM, Compleat, ComplexPortal, PDB, SIGNOR, SPIKE; PMID 15601820, 27222660, 28591624, 10535940, 22649776, 25661653, 14755292; PDB:4W9E, PDB:4AWJ, PDB:4W9L, PDB:4W9J, PDB:5NVZ, PDB:5LLI, PDB:6GMX, PDB:5NW1]
- Ubiquitin E3 ligase (SKP1A, SKP2, CUL1, RBX1): RBX1, SKP1, SKP2, CUL1 x2 [CORUM, Compleat, ComplexPortal, KEGG-MEDICUS, PDB, SPIKE; PMID 11961546, 33234069, 14755292, 10230406, 15520277, 34445249; PDB:1LDK, PDB:1ldk, PDB:1LDJ, PDB:1FQV, PDB:1FS2, PDB:1FS1]
- SCF ubiquitin ligase complex: TRIM21, CCNF, RBX1, SKP1, SKP2, CUL1, FBXO31, FBXW8, FBXO15, FBXO27, FBXO25, FBXW7, FBXW5, FBXO17, USP47, FBXL15, FBXO44, FBXO6, FBXO2, FBXL5, FBXW11, FBXO4, FBXL3, BTRC [Compleat; PMID 19762596, 19966869, 15103331, 17463251, 18203720, 19412162, 16880511, 19716789]